NFKB signaling pathway in macrophage polarization
Epigenetic regulatory mechanism of macrophage polarization in diabetic wound healing (Review). Jielin Song, et al. Mol Med Rep. 2025 Jan;31(1). PMC11551531, F3

The NF-κB signaling pathway in macrophage polarization. LPS, lipopolysaccharide; AGEs, advanced glycation end products; TLR, Toll-like receptor; IRF3, interferon regulatory factor 3; MyD88, myeloid differentiation primary response 88; NF-κB, nuclear factor kappa B; ROS, reactive oxygen species; Cox-2, cyclooxygenase-2; TNF, tumor necrosis factor; iNOS, inducible nitric oxide synthase; IL, interleukin; NOX-2, NADPH oxidase 2

Automatic matches of the figure's words to Homo sapiens gene names (unchecked): IRF3, MYD88, TNF
